BARD1-BRCA1-CSTF complex
Homo sapiens, CORUM

Interaction of BARD1 with CstF inhibits RNA polyadenylation and ensures that at DNA damage sites nascent RNAs are not erroneously polyadenylated.

Functions: RNA binding; nucleus; RNA 3'-end processing; mRNA 3'-end processing
Disease: BRCA1 is involved in breast cancer.
Purification: anti bait coimmunoprecipitation
Reference: PMID 10477523

Subunits (5):
- CSTF3 (cleavage stimulation factor subunit 3): Cleavage stimulation factor subunit 3
- CSTF1 (cleavage stimulation factor subunit 1): Cleavage stimulation factor subunit 1
- BARD1 (BRCA1 associated RING domain 1): BRCA1-associated RING domain protein 1
- CSTF2 (cleavage stimulation factor subunit 2): Cleavage stimulation factor subunit 2
- BRCA1 (BRCA1 DNA repair associated): Breast cancer type 1 susceptibility protein
